Chorismate synthase (gene AROC, UniProt A0Q4Z0, HMDBP12904); also called CS, 5-enolpyruvylshikimate-3-phosphate phospholyase

Organism: Francisella tularensis subsp. novicida U112
EC: 4.2.3.5
Specific function: Catalyzes the anti-1,4-elimination of the C-3 phosphate and the C-6 proR hydrogen from 5-enolpyruvylshikimate-3-phosphate (EPSP) to yield chorismate, which is the branch point compound that serves as the starting substrate for the three terminal pathways of aromatic amino acid biosynthesis. This reaction introduces a second double bond into the aromatic ring system.
Domains: Chorismate_synt (PF01264)

Associated metabolites:
D-Erythrose

Pathways:
Biosynthesis of amino acids (map01230); Biosynthesis of secondary metabolites (map01110); chorismate biosynthesis; Phenylalanine, tyrosine and tryptophan biosynthesis (map00400)

Gene Ontology:
Biological process: cellular amino acid biosynthetic process; aromatic amino acid family biosynthetic process; chorismate biosynthetic process
Molecular function: chorismate synthase activity

References:
PMID 17550600